ECM1
Organism: Homo sapiens
Protein name: Extracellular matrix protein 1

Receptors in cell-cell communication lists:
1. CACHD1 (VWFA and cache domain-containing protein 1): listed by EMBRACE (via LIANA), LRdb, NicheNet v2, OmniPath ligrecextra, Ramilowski 2015, iTALK; putative
2. ITGB4 (Integrin beta-4): listed by ConnectomeDB2025, LIANA consensus, NicheNet v2, connectomeDB2020; secreted ligand; PMID 29059156